Pathway figure: Pathways of glucose and glycerol cometabolism in C
Paper: Cometabolic regulation of glucose and glycerol to enhance 1,3-propanediol yield by Clostridium butyricum. Li Wang, et al. Microb Cell Fact. 2026;25(NA). PMC13081559, F1

Caption: Pathways of glucose and glycerol cometabolism in C. butyricum. Notation: substrates (yellow dot and orange dot), intracellular metabolites (green dots), extracellular products (red dots). Individual segments of the glycerol oxidation pathway (green background), the glycerol reductive pathway (pink background), individual segments of the glucose metabolic pathway (blue background), and the metabolic pathways shared by glucose and glycerol (gray background). Key genes regulated by dha regulon: dhaD: glycerol dehydrogenase; dhaB1: glycerol dehydratase; dhaT: 1,3-propanediol oxidoreductase
